Glycolysis in Parafrankia sp. (strain EAN1pec)

Class: Carbohydrate degradation

Sub-pathway: pyruvate from D-glyceraldehyde 3-phosphate
Step 2 of 5: Phosphoglycerate kinase, gene pgk (Franean1_2064), UniProt A8KYR5, EC 2.7.2.3
  (2R)-3-phosphoglycerate + ATP = (2R)-3-phospho-glyceroyl phosphate + ADP [RHEA:14801]
  Location: Cytoplasm
  Evidence for the pathway: by sequence model
Step 4 of 5: Enolase, gene eno (Franean1_0807), UniProt A8L149, EC 4.2.1.11
  (2R)-2-phosphoglycerate = phosphoenolpyruvate + H2O [RHEA:10164]
  Cofactors: Mg(2+)
  Location: Cytoplasm. Secreted. Cell surface
  Evidence for the pathway: by sequence model
